GSK3B (part 1 of 2)
Organism: Homo sapiens
Modification: phosphorylation
Protein name: Glycogen synthase kinase-3 beta

Substrates and sites (the sources may list a subunit or partner of the modifying enzyme):
ACLY: Thr447 [HPRD, KEA, PhosphoSite, SIGNOR, phosphoELM; PMID 10653665, 20058876, 2176822]; Ser451 [HPRD, KEA, PhosphoSite, SIGNOR, phosphoELM; PMID 10653665, 2176822]
ADD2: Ser613 [HPRD, PhosphoSite]; Ser693 [HPRD, PhosphoSite]
AHR: Ser436 [PhosphoSite, SIGNOR; PMID 34198826]; Ser440 [PhosphoSite, SIGNOR; PMID 34198826]; Ser444 [PhosphoSite, SIGNOR; PMID 34198826]; Ser689 [PhosphoSite, SIGNOR; PMID 34198826]; Ser693 [PhosphoSite, SIGNOR; PMID 34198826]; Thr697 [PhosphoSite, SIGNOR; PMID 34198826]; Ser723 [PhosphoSite, SIGNOR; PMID 34198826]; Ser727 [PhosphoSite, SIGNOR; PMID 34198826]; Thr731 [PhosphoSite, SIGNOR; PMID 34198826]
AKAP11: Thr1136 [PhosphoSite, SIGNOR; PMID 26088133]; Thr1140 [PhosphoSite]
APBB1: Thr579 [PhosphoSite, REACH, RLIMS-P, SIGNOR, Sparser; PMID 28963516]
APC: Ser1501 [HPRD, KEA, PhosphoSite; PMID 15327768]; Ser1503 [HPRD, KEA, PhosphoSite; PMID 15327768]
APP: Thr668 [HPRD, KEA; PMID 10936190, 15178331, 8764598]; Thr724 [HPRD, KEA; PMID 10936190, 15178331, 8764598]; Thr743 [HPRD, KEA, PhosphoSite, REACH, RLIMS-P, SIGNOR, Sparser, phosphoELM; PMID 10936190, 15178331, 8764598, 19154786, 22184106, 22898493, 23402899, 25581896, 26837733, 31417394]
AREL1: Thr783 [PhosphoSite, SIGNOR; PMID 27162139]
ARHGAP31: Thr789 [SIGNOR; PMID 17158447]
ATP2A2: Ser663 [SIGNOR; PMID 37291092]
ATXN3: Ser256 [KEA, PhosphoSite, REACH, RLIMS-P, SIGNOR, Sparser, phosphoELM; PMID 17434145, 28408866, 32512887]
AURKA: Ser283 [SIGNOR; PMID 38442201]
AXIN1: Thr481 [SIGNOR; PMID 10581160]; Ser486 [SIGNOR; PMID 10581160]; Ser614 [HPRD, KEA, PhosphoSite; PMID 10581160]
BAX: Ser163 [PhosphoSite, REACH, SIGNOR, Sparser; PMID 15525785, 20976235, 21270764, 26287183, 27762303, 29379583, 33572534]
BCAM: Ser596 [PhosphoSite]
BCL2: Ser70 [REACH, SIGNOR; PMID 29107113]
BCL2L1: Ser62 [PhosphoSite, phosphoELM]
BCLAF1: Ser531 [HPRD, KEA, PhosphoSite, phosphoELM; PMID 17570479]
BICD1: Ser585 [HPRD, KEA, SIGNOR; PMID 17139249]; Thr597 [HPRD, KEA, SIGNOR; PMID 17139249]
BLM: Thr171 [PhosphoSite, SIGNOR; PMID 26028025]; Ser175 [SIGNOR; PMID 26028025]
BMAL1: Ser17 [PhosphoSite, REACH, RLIMS-P, SIGNOR, Sparser; PMID 20049328, 21924978]; Thr21 [PhosphoSite, REACH, SIGNOR, Sparser; PMID 20049328, 21924978]
BORA: Ser274 [PhosphoSite, SIGNOR; PMID 23442801]; Ser278 [PhosphoSite, SIGNOR; PMID 23442801]
CABYR: Thr53 [KEA; PMID 15752768]; Ser57 [KEA; PMID 15752768]; Thr133 [KEA; PMID 15752768]; Ser137 [KEA; PMID 15752768]; Thr151 [HPRD, KEA, PhosphoSite, SIGNOR; PMID 15752768]; Ser155 [HPRD, KEA, PhosphoSite, SIGNOR; PMID 15752768]
CAMKK2: Ser129 [SIGNOR; PMID 22778263]; Ser133 [SIGNOR; PMID 22778263]; Ser137 [SIGNOR; PMID 22778263]
CAP1: Ser308 [PhosphoSite, SIGNOR; PMID 30123351]; Ser310 [PhosphoSite, SIGNOR; PMID 30123351]
CCND1: Thr286 [HPRD, KEA, PhosphoSite, RLIMS-P, Reactome, SIGNOR, Sparser, phosphoELM; PMID 10910956, 9832503, 10766840, 11124803, 15075324, 16103118, 17570479, 10929713, 11311237, 12413951, 12459251, 14597415, 16504004, 17070615, 17359980, 18328826, 18769147, 18818515, 19071090, 19374252, 19645770, 19767775, 20548028, 21317297, 21347341, 22099186, 22470469, 22922870, 22960641, 23552696, 23565238, 23733133, 24134204, 25142862, 25591548, 26121043, 26902162, 26907733, 27546592, 27695879, 28090171, 29554905, 29969496, 30241373, 30736789, 31680960]
CCND2: Thr280 [KEA, PhosphoSite, RLIMS-P, SIGNOR; PMID 17486076]
CCND3: Thr283 [BEL-Large-Corpus, KEA, PhosphoSite, SIGNOR, Sparser, phosphoELM; PMID 15252116, 15326477, 15212693, 16331257, 17092340]
CCNE1: Ser73 [KEA, PhosphoSite; PMID 14536078]; Thr77 [HPRD, KEA, PhosphoSite, SIGNOR, phosphoELM; PMID 14536078]; Thr380 [KEA; PMID 14536078, 8861947]; Thr395 [HPRD, KEA, PhosphoNetworks, PhosphoSite, SIGNOR, phosphoELM; PMID 14536078, 18691976, 8861947, 15364936, 17570479]
CD274: Thr180 [PhosphoSite, SIGNOR, Sparser; PMID 33879767, 27572267]; Ser184 [PhosphoSite, SIGNOR, Sparser; PMID 33879767, 27572267]
CDC25A: Ser76 [HPRD, PhosphoSite, REACH, RLIMS-P, SIGNOR, Sparser, phosphoELM; PMID 18167338, 19230643, 20348946, 22655267, 27038604, 28680535, 29725502]
CDH1: Ser847 [HPRD, KEA, PhosphoSite, SIGNOR; PMID 10671552]
CDKN1A: Thr57 [BEL-Large-Corpus, HPRD, KEA, PhosphoSite, REACH, phosphoELM; PMID 11779850, 12058028, 15212693, 19440234, 20519948]; Ser114 [KEA, PhosphoSite, REACH, RLIMS-P, SIGNOR, Sparser, phosphoELM; PMID 17283049, 20519948, 22154077, 28916781]
CDKN1B: Ser160 [REACH, SIGNOR, Sparser; PMID 21439087]; Ser161 [REACH, SIGNOR, Sparser; PMID 21439087]
CDX2: Ser283 [HPRD, KEA, PhosphoSite, SIGNOR; PMID 16027724]; Ser287 [HPRD, KEA, SIGNOR; PMID 16027724]; Ser291 [HPRD, KEA, PhosphoSite, SIGNOR; PMID 16027724]; Ser295 [HPRD, KEA, PhosphoSite, SIGNOR; PMID 16027724]
CEBPA: Thr226 [HPRD, KEA, REACH, SIGNOR; PMID 10567568, 20194724, 28775290]; Thr230 [HPRD, KEA, SIGNOR; PMID 10567568]; Ser234 [KEA; PMID 10567568]
CEBPB: Ser223 [PhosphoSite, REACH, RLIMS-P, Sparser; PMID 16055922]; Thr226 [KEA, SIGNOR; PMID 17570479, 22369944]; Ser231 [REACH, RLIMS-P, SIGNOR, Sparser; PMID 16055922, 17601773, 19940121, 22369944, 23046544, 24529445, 33329753]; Thr235 [KEA, REACH, RLIMS-P, SIGNOR, Sparser; PMID 17570479, 16055922, 19940121, 22355693, 33329753]
CEBPD: Ser167 [PhosphoSite, REACH, Sparser; PMID 23993701, 25591788]; Thr171 [PhosphoSite, REACH, Sparser; PMID 23993701]
CIITA: Ser373 [PhosphoSite, SIGNOR; PMID 17991736]
CLASP2: Ser499 [PhosphoSite]; Ser503 [PhosphoSite]; Ser507 [PhosphoSite]; Ser533 [PhosphoSite, REACH, SIGNOR, Sparser; PMID 19638411, 21629754, 25733387]; Ser537 [PhosphoSite, REACH, SIGNOR, Sparser; PMID 19638411, 21629754, 25733387]; Ser733 [PhosphoSite]; Ser737 [PhosphoSite]; Ser741 [PhosphoSite]
CLOCK: Ser427 [PhosphoSite, SIGNOR, Sparser; PMID 33324245, 33846572, 19946213]
CREB1: Ser129 [HPRD, KEA, PhosphoSite, SIGNOR, phosphoELM; PMID 12162494]
CREM: Ser28 [KEA; PMID 8404858]; Ser53 [KEA; PMID 8404858]; Ser67 [KEA; PMID 8404858]; Ser83 [HPRD, KEA, phosphoELM; PMID 8404858]
CRMP1: Thr509 [Reactome, SIGNOR; PMID 16611631]; Thr514 [Reactome, SIGNOR; PMID 16611631]; Ser518 [Reactome, SIGNOR; PMID 16611631]
CTNNB1: Ser33 [BEL-Large-Corpus, HPRD, KEA, PhosphoSite, REACH, RLIMS-P, SIGNOR, Sparser, phosphoELM; PMID 11818547, 12000790, 12114015, 12051714, 11955436, 12957350, 16039586, 16293724, 16520547, 18070361, 18644116, 19060929, 19223551, 19303846, 19565571, 19631635, 19675674, 19711366, 20137080, 20215423, 20302655, 21035499, 21329734, 21562161, 21986938, 22074601, 22640743, 23056571, 23076981, 23151663, 23243000, 23552738, 23778311, 24931005, 24975844, 25136145, 25352148, 25360740, 25366337, 25482131, 25546293, 25644994, 26014148, 26189775, 26373837, 26453498, 26606677, 26892600, 26905812, 26910375, 27068260, 27158593, 27281614, 27462866, 27471566, 27672271, 27683053, 28183999, 28220106, 28337019, 28430641, 28529629, 28697793, 28790389, 28977889, 29024409, 29183346, 29805709, 29968965, 30143633, 30271168, 30279527, 30404206, 30605343, 30968157, 32474680, 32575075, 32695004, 32814878, 33052244, 33518533, 33918146, 34240584]; Ser37 [HPRD, KEA, PhosphoSite, REACH, RLIMS-P, SIGNOR, Sparser, phosphoELM; PMID 11818547, 12000790, 12114015, 12051714, 11955436, 11967263, 12957350, 16039586, 16293724, 18070361, 18221734, 18644116, 19223551, 19303846, 19667122, 19711366, 20137080, 20215423, 20302655, 20688898, 21035499, 21329734, 21562161, 22074601, 23056571, 23076981, 23552738, 23778311, 24931005, 25136145, 25352148, 25366337, 25482131, 25639486, 25644994, 26014148, 26189775, 26373837, 26453498, 26892600, 26905812, 26910375, 27068260, 27098453, 27158593, 27281614, 27462866, 27507058, 27672271, 27683053, 27773936, 28430641, 28529629, 28549350, 28697793, 29183346, 29387014, 29455668, 29805709, 29968965, 30143633, 30271168, 30279527, 30404206, 30605343, 30968157, 32474680, 32575075, 32695004, 32814878, 33052244, 33918146]; Thr41 [BEL-Large-Corpus, HPRD, KEA, PhosphoSite, REACH, RLIMS-P, SIGNOR, Sparser, phosphoELM; PMID 11818547, 12000790, 12051714, 12114015, 11955436, 12957350, 16039586, 16293724, 16520547, 18070361, 19223551, 19303846, 19631635, 19711366, 20137080, 20140245, 20215423, 20302655, 20688898, 21329734, 21562161, 22074601, 22415718, 22662165, 23056571, 23076981, 23151663, 23552738, 23770025, 23778311, 24403311, 24913829, 24931005, 25136145, 25482131, 25546293, 25644994, 26189775, 26453498, 26892600, 26905812, 26910375, 27068260, 27098453, 27281614, 27462866, 27768599, 28430641, 28529629, 30143633, 30279527, 30605343, 32474680, 32575075, 32695004, 32814878, 33052244, 33918146]; Ser45 [KEA, REACH, RLIMS-P, Sparser; PMID 11818547, 11955436, 12000790, 12114015, 11967263, 12051714, 17053159, 20140245, 20688898, 22074601, 22640743, 23056571, 23721711, 23804296, 24501426, 25136145, 25352148, 26189775, 27158593, 27281614, 27672271, 28948000, 28977889, 29455668, 33490067]
CTNND1: Ser252 [HPRD, KEA, PhosphoSite, SIGNOR; PMID 12885254, 18212344, 20166139]; Thr310 [HPRD, KEA, PhosphoSite, SIGNOR, phosphoELM; PMID 12885254, 17081983]
CTPS1: Ser571 [PhosphoSite, SIGNOR; PMID 17681942]; Ser574 [SIGNOR; PMID 17681942]; Ser575 [SIGNOR; PMID 17681942]
DCX: Ser327 [PhosphoSite]; Ser332 [REACH, SIGNOR, Sparser; PMID 21159948, 33405953]
DDIT4: Thr23 [REACH, SIGNOR, Sparser; PMID 23717519]; Thr25 [REACH, SIGNOR, Sparser; PMID 23717519]
DEK: Thr67 [SIGNOR; PMID 21282377]
DES: Ser28 [PhosphoSite]; Ser32 [PhosphoSite]
DNM1L: Ser40 [PhosphoSite, REACH, SIGNOR, Sparser; PMID 25192600, 33498615]; Ser44 [PhosphoSite, REACH, SIGNOR, Sparser; PMID 25192600, 33498615]; Ser693 [PhosphoSite, REACH, SIGNOR; PMID 23185298, 25390895, 25920809, 27030341, 29463061]
DPYSL2: Thr509 [KEA, PhosphoSite, REACH, RLIMS-P, Reactome, SIGNOR, Sparser, phosphoELM; PMID 15345747, 15466863, 16964243, 19541473, 20961402, 23308041, 24416616, 24765134, 24904280, 25040932, 25628530, 27392015, 28674493, 31453129, 31771416, 32610629, 32655376, 32804096]; Thr514 [BEL-Large-Corpus, HPRD, KEA, PhosphoNetworks, PhosphoSite, REACH, RLIMS-P, Reactome, SIGNOR, Sparser, phosphoELM; PMID 15652488, 16964243, 18491316, 18669648, 19413330, 19651622, 15466863, 15212693, 16190365, 16230462, 20961402, 21345331, 24765134, 24904280, 24923837, 25040932, 25628530, 25995380, 26952865, 27392015, 28077789, 28674493, 30816227, 31069225, 31453129, 31453382, 31771416, 32019603, 32610629, 32655376, 33805800]; Ser518 [KEA, PhosphoNetworks, PhosphoSite, REACH, RLIMS-P, Reactome, SIGNOR, Sparser, phosphoELM; PMID 15466863, 15483118, 15652488, 20961402, 24765134, 24904280, 25628530, 28674493, 31771416, 32655376]
DPYSL3: Thr509 [PhosphoSite, Reactome, SIGNOR; PMID 16611631]; Thr514 [PhosphoNetworks, PhosphoSite, Reactome, SIGNOR; PMID 16611631]; Ser518 [PhosphoNetworks, PhosphoSite, Reactome, SIGNOR; PMID 16611631]; Ser522 [SIGNOR; PMID 16611631]; Thr623 [HPRD, PhosphoSite, phosphoELM]; Thr628 [HPRD, PhosphoSite, phosphoELM]; Ser632 [HPRD, PhosphoSite, phosphoELM]
DPYSL5: Thr516 [PhosphoSite, REACH, SIGNOR, Sparser; PMID 25040932, 32655376, 32804096]
DROSHA: Ser300 [PhosphoSite, REACH, RLIMS-P, SIGNOR, Sparser; PMID 21674040, 25699712, 25727520, 27907888, 32188010]; Ser302 [PhosphoSite, REACH, RLIMS-P, SIGNOR, Sparser; PMID 21674040, 25699712, 25727520, 27907888, 32188010]
DSP: Ser2845 [PhosphoSite]; Ser2849 [PhosphoSite]
E2F1: Ser403 [HPRD, PhosphoSite, REACH, RLIMS-P, phosphoELM; PMID 17050006, 20447425]; Thr433 [HPRD, PhosphoSite, phosphoELM]
EGLN2: Ser401 [PhosphoSite]; Thr405 [PhosphoSite, REACH; PMID 28036276]
EIF2B5: Ser535 [HPRD, KEA, PhosphoSite, SIGNOR, Sparser, phosphoELM; PMID 12133000, 24023715, 31163577]; Ser540 [HPRD, KEA, PhosphoSite, SIGNOR, Sparser; PMID 11500362, 9468292, 18701453]; Ser544 [HPRD, KEA, PhosphoSite, phosphoELM; PMID 11500362, 15302935, 18088087, 18452278, 18669648, 18691976, 18707149, 19007248, 19413330, 19651622, 19664994, 20068231, 20166139, 16097034, 17081983, 17570479]
EIF4EBP1: Thr37 [HPRD, PhosphoSite, REACH, RLIMS-P, SIGNOR, phosphoELM; PMID 18701453, 26901143, 27387559, 29143288, 29610153]; Thr46 [HPRD, PhosphoSite, REACH, RLIMS-P, SIGNOR, phosphoELM; PMID 18701453, 23584478, 26901143, 27387559, 29143288, 29610153]; Ser65 [PhosphoSite, REACH; PMID 27387559]; Thr70 [PhosphoSite, REACH, Sparser; PMID 27387559]
EIF6: Thr231 [PhosphoSite]; Ser235 [PhosphoSite]; Ser239 [PhosphoSite]; Ser243 [PhosphoSite]
ENDOG: Thr128 [PhosphoSite, REACH, Sparser; PMID 33473107]; Ser288 [PhosphoSite, REACH, Sparser; PMID 33473107]
ESR1: Ser102 [HPRD, KEA, PhosphoNetworks, PhosphoSite, SIGNOR, phosphoELM; PMID 10949034, 16076840]; Ser104 [BEL-Large-Corpus, HPRD, KEA, PhosphoSite, SIGNOR, phosphoELM; PMID 10428798, 10949034, 16076840, 8308015, 15212693]; Ser106 [BEL-Large-Corpus, HPRD, KEA, PhosphoSite, SIGNOR, phosphoELM; PMID 10428798, 10949034, 16076840, 17570479, 8308015, 15212693]; Ser118 [BEL-Large-Corpus, HPRD, KEA, PhosphoNetworks, PhosphoSite, REACH, RLIMS-P, SIGNOR, Sparser, phosphoELM; PMID 10949034, 12093745, 12118371, 15059947, 15461668, 15528270, 16076840, 17570479, 7491495, 7838153, 9528769, 15212693, 17609434]
ETS1: Thr265 [PhosphoSite, SIGNOR; PMID 34023818]; Ser269 [PhosphoSite, SIGNOR; PMID 34023818]
EZH2: Ser363 [PhosphoSite, REACH, RLIMS-P, SIGNOR, Sparser; PMID 27494834]; Thr367 [PhosphoSite, REACH, RLIMS-P, SIGNOR, Sparser; PMID 27494834]
FAAP20: Ser113 [REACH, SIGNOR; PMID 27232758]
FANCL: Thr178 [PhosphoSite]
FBXL2: Thr404 [PhosphoSite]
FBXL21P: Thr33 [PhosphoSite, SIGNOR; PMID 32937135]
FBXO4: Ser12 [HPRD, KEA, PhosphoSite, REACH, RLIMS-P, SIGNOR, phosphoELM; PMID 17570479, 19489726, 21113395, 21242966]
FCAR: Ser284 [PhosphoSite, SIGNOR; PMID 30766540]
FGF14: Ser226 [REACH, SIGNOR, Sparser; PMID 28522250, 29642012, 32599005]
FOXL2: Ser33 [PhosphoSite, Sparser; PMID 29409506]
FOXM1: Ser474 [PhosphoSite]
FOXO1: Ser325 [HPRD, KEA, PhosphoSite, phosphoELM; PMID 11980723]
FOXP3: Ser270 [PhosphoSite, SIGNOR; PMID 27432879]; Ser274 [PhosphoSite, SIGNOR; PMID 27432879]
FRAT1: Ser188 [PhosphoSite, SIGNOR; PMID 16982607]
GATA6: Ser37 [PhosphoSite, SIGNOR; PMID 27273097]
GCM1: Ser322 [PhosphoSite, REACH, RLIMS-P, SIGNOR, Sparser; PMID 19416964, 20855292]
GFI1: Ser94 [PhosphoSite, SIGNOR; PMID 31289136]; Ser98 [PhosphoSite, SIGNOR; PMID 31289136]
GLE1: Ser88 [PhosphoSite]; Ser92 [PhosphoSite]; Ser93 [PhosphoSite]; Ser99 [PhosphoSite]; Thr102 [PhosphoSite]
GPHN: Ser270 [REACH, SIGNOR, Sparser; PMID 22615685, 23408424, 25294987, 25386117, 29379879, 30627085, 31080408]
GRB14: Ser358 [PhosphoSite, SIGNOR; PMID 28130417]; Ser362 [PhosphoSite, SIGNOR; PMID 28130417]; Ser366 [PhosphoSite, SIGNOR; PMID 28130417]; Ser370 [PhosphoSite]; Ser419 [PhosphoSite]; Ser423 [PhosphoSite]
GSK3B: Tyr216 [HPRD, PhosphoSite, RLIMS-P, SIGNOR, Sparser, phosphoELM; PMID 14570592, 17188038, 20331603, 21105670, 21980429, 22355693, 24038789, 24073234, 26648536]
GYS1: Ser641 [HPRD, KEA, PhosphoNetworks, PhosphoSite, SIGNOR, phosphoELM; PMID 11427888, 18669648, 6772446, 14593110]; Ser645 [HPRD, KEA, PhosphoNetworks, PhosphoSite, SIGNOR, phosphoELM; PMID 11427888, 18669648, 18691976, 19664994, 6772446, 17570479]; Ser649 [HPRD, KEA, PhosphoNetworks, PhosphoSite, SIGNOR, phosphoELM; PMID 11427888, 18669648, 6772446, 17570479]; Ser653 [HPRD, KEA, PhosphoNetworks, PhosphoSite, SIGNOR; PMID 19651622, 2117608, 11427888]
H1-5: Thr11 [HPRD, PhosphoSite, SIGNOR, Sparser; PMID 19136008]
HDAC4: Ser298 [PhosphoSite, RLIMS-P, SIGNOR; PMID 21118993]; Ser302 [PhosphoSite, RLIMS-P, SIGNOR; PMID 21118993]
HDAC6: Ser22 [KEA, RLIMS-P, SIGNOR, Sparser; PMID 17570479, 20520769]
HIF1A: Ser551 [RLIMS-P, SIGNOR; PMID 23210979]
HNRNPD: Ser83 [BEL-Large-Corpus, HPRD, KEA, PhosphoNetworks, PhosphoSite, RLIMS-P, SIGNOR, phosphoELM; PMID 11903055, 12819195, 17287340, 18212344, 18452278, 18669648, 18691976, 19413330, 19415658, 19651622, 20068230, 20068231, 20166139, 17081983, 15212693]
HRAS: Thr144 [PhosphoSite]; Thr148 [PhosphoSite]; Ser183 [PhosphoSite]
HSF1: Ser303 [HPRD, KEA, PhosphoSite, REACH, Reactome, SIGNOR, Sparser, phosphoELM; PMID 12665592, 15302935, 17081983, 17570479, 22172248, 25901028, 27377031, 28194040, 28890254, 8940068]
HSP90AA1: Thr725 [PhosphoSite]; Ser726 [PhosphoSite]
HSP90AB1: Ser718 [PhosphoSite]
HSPA1A: Thr636 [PhosphoSite]
IKBKG: Ser8 [PhosphoSite, RLIMS-P; PMID 27929056]; Ser17 [PhosphoSite]; Ser31 [KEA, PhosphoSite; PMID 17570479]; Ser43 [PhosphoSite]
IL17RA: Thr780 [PhosphoSite, SIGNOR; PMID 26871944]
IRF1: Thr180 [PhosphoSite]; Ser184 [PhosphoSite]
IRF3: Ser123 [PhosphoSite]; Ser173 [PhosphoSite]; Thr180 [PhosphoSite]
JUN: Thr239 [HPRD, KEA, PhosphoSite, REACH, SIGNOR, Sparser, phosphoELM; PMID 17570479, 1846781, 92065884, 16023596, 20537194, 21397588, 25979842, 32054096]; Ser243 [HPRD, KEA, PhosphoSite, REACH, RLIMS-P, SIGNOR, phosphoELM; PMID 17570479, 16023596, 21278055, 30086763]; Ser249 [SIGNOR; PMID 1846781]
JUNB: Ser251 [HPRD, PhosphoSite, SIGNOR, phosphoELM; PMID 22710716]; Thr255 [HPRD, PhosphoSite, SIGNOR, phosphoELM; PMID 22710716]
KAT5: Ser86 [KEA, PhosphoSite, REACH, SIGNOR, Sparser; PMID 17570479, 21658600, 33381013]; Ser90 [KEA, PhosphoSite; PMID 17570479]; Ser119 [HPRD, PhosphoSite, phosphoELM]; Ser123 [HPRD, PhosphoSite, phosphoELM]
KDM1A: Ser683 [PhosphoSite, REACH, RLIMS-P, SIGNOR, Sparser; PMID 27501329, 32723561]
KLC2: Ser608 [PhosphoSite]
KLF5: Ser303 [PhosphoSite, REACH, SIGNOR, Sparser; PMID 24398687, 28480051, 32724394]
LRP6: Ser1490 [HPRD, KEA, PhosphoSite, REACH, SIGNOR, Sparser; PMID 16365045, 16341017, 16890161, 22357953, 33388549]; Thr1572 [HPRD, KEA, PhosphoSite; PMID 16365045]; Ser1607 [HPRD, KEA, PhosphoSite; PMID 16365045]
MACF1: Ser7222 [PhosphoSite, SIGNOR; PMID 21295697]; Ser7226 [PhosphoSite]; Ser7230 [PhosphoSite, SIGNOR; PMID 21295697]; Ser7234 [PhosphoSite, SIGNOR; PMID 21295697]; Ser7310 [PhosphoSite, SIGNOR; PMID 21295697]; Ser7314 [PhosphoSite, SIGNOR; PMID 21295697]; Ser7318 [PhosphoSite, SIGNOR; PMID 21295697]; Ser7322 [PhosphoSite, SIGNOR; PMID 21295697]; Ser7326 [PhosphoSite, SIGNOR; PMID 21295697]; Ser7330 [PhosphoSite, SIGNOR; PMID 21295697]
MAFA: Ser49 [PhosphoSite, SIGNOR; PMID 18042454]; Thr53 [PhosphoSite, SIGNOR; PMID 18042454]; Thr57 [PhosphoSite, SIGNOR; PMID 18042454]; Ser61 [PhosphoSite, SIGNOR; PMID 18042454]
MAP3K11: Ser789 [PhosphoSite, REACH, SIGNOR, Sparser; PMID 20005250, 17711861]; Ser793 [PhosphoSite, REACH, SIGNOR, Sparser; PMID 20005250, 17711861]
MAPRE1: Ser155 [PhosphoSite]; Ser156 [PhosphoSite]
MAPT: Ser46 [HPRD, KEA, PhosphoSite; PMID 12387897, 18510355, 9832145]; Thr50 [HPRD, KEA, PhosphoSite, REACH; PMID 12387894, 18510355, 32046944]; Thr123 [HPRD, KEA; PMID 11181841, 18510355, 7566346, 9199504, 9771888, 9832145]; Ser126 [KEA; PMID 12387894, 9771888]; Ser137 [KEA; PMID 11181841, 12387894, 9771888]; Ser140 [HPRD, KEA; PMID 12387894, 7566346, 9771888, 9832145]; Ser141 [HPRD, KEA; PMID 12387894, 19413330, 7566346, 9565682, 9771888]; Ser144 [HPRD, KEA; PMID 12226093, 12387894, 1330687, 19413330, 19415658, 7566346, 9199504, 9565682, 9771888, 9832145, 15302935]; Thr147 [HPRD, KEA; PMID 11181841, 12226093, 12387894, 12435421, 19413330, 19562805, 9199504, 9546672, 9565682, 9771888, 9832145]; Ser150 [HPRD, KEA; PMID 11311121, 19562805]; Thr153 [PhosphoSite]; Thr154 [KEA; PMID 11181841, 11311121, 12387894, 2387894, 9353289, 9546672, 9832145]; Thr159 [KEA; PMID 11181841, 12387894, 2387894, 7566346, 9832145]; Thr173 [HPRD, KEA; PMID 12387894, 17287340, 19651622, 20068231, 7566346, 9199504, 9353289, 9565682, 9735171, 9771888, 9832145]; Thr175 [PhosphoSite]; Thr181 [HPRD, KEA, PhosphoSite; PMID 11181841, 18510355, 7566346, 9199504, 9771888, 9832145, 12387894, 17078951]; Ser184 [KEA; PMID 12387894, 9771888]; Ser195 [KEA, PhosphoSite; PMID 11181841, 12387894, 9771888]; Ser198 [HPRD, KEA; PMID 12387894, 7566346, 9771888, 9832145]; Ser199 [HPRD, KEA, PhosphoSite; PMID 12387894, 17078951, 19413330, 7566346, 9565682, 9771888, 12387897, 9832145]; Ser200 [KEA; PMID 11104762, 12714590]; Ser202 [HPRD, KEA, PhosphoSite; PMID 12226093, 12387894, 1330687, 19413330, 19415658, 7566346, 9199504, 9565682, 9771888, 9832145, 15302935, 17078951]; Ser204 [KEA; PMID 10090741, 12387894, 7706316, 8999860, 9735171, 9771888, 9832145]; Thr205 [HPRD, KEA, PhosphoSite; PMID 11181841, 12226093, 17078951, 19413330, 19562805, 9199504, 9565682, 9771888, 12387894, 12435421, 9546672, 9832145]; Ser208 [HPRD, KEA; PMID 11311121, 19562805]; Ser210 [PhosphoSite]; Thr212 [KEA, PhosphoSite; PMID 11181841, 11311121, 12387894, 2387894, 9353289, 9546672, 9832145]; Ser214 [PhosphoSite, Sparser; PMID 23036273, 9716264]; Thr217 [KEA, PhosphoSite; PMID 11181841, 12387894, 17078951, 2387894, 7566346, 9199504, 9771888, 9832145]; Thr231 [HPRD, KEA, PhosphoSite; PMID 12387894, 17078951, 17287340, 19651622, 20068231, 7566346, 9199504, 9353289, 9565682, 9735171, 9771888, 9832145]; Ser235 [PhosphoSite]; Ser258 [KEA; PMID 11104762, 12714590]; Ser262 [KEA, PhosphoSite; PMID 10090741, 12387894, 7706316, 8999860, 9735171, 9771888, 9832145]; Ser307 [KEA; PMID 11181841, 1181841, 12387894, 7566346, 9565682, 9832145]; Ser311 [HPRD, KEA; PMID 12387894, 19413330, 7566346, 9832145]; Ser315 [HPRD, KEA; PMID 11181841, 12387894, 19413330, 19415658, 19651622, 7566346, 9565682, 9771888, 9832145]; Ser324 [KEA; PMID 12387894, 9565682]; Ser338 [KEA; PMID 11181841, 1181841, 12387894, 7566346, 9565682, 9832145]; Ser342 [HPRD, KEA; PMID 12387894, 19413330, 7566346, 9832145]; Ser346 [HPRD, KEA; PMID 11181841, 12387894, 19413330, 19415658, 19651622, 7566346, 9565682, 9771888, 9832145]; Ser355 [KEA; PMID 12387894, 9565682]; Ser396 [HPRD, KEA, NCI-PID, PhosphoSite, REACH, RLIMS-P, SIGNOR, Sparser; PMID 11181841, 1181841, 12387894, 17078951, 7566346, 9565682, 9832145, 10601262, 16420965, 16452634, 16519507, 19616957, 20679343, 22690349, 23036273, 23333093, 24165324, 24646911, 25192600, 25219467, 25641096, 27073700, 27078700, 27349344, 27965573, 28835279, 29381861, 29408874, 29704550, 29725295, 30890929, 31640277, 32714591, 33895139]; Ser400 [HPRD, KEA, PhosphoSite, REACH, SIGNOR, Sparser; PMID 12387894, 19413330, 7566346, 9832145, 20679343, 22690349, 25192600]; Ser404 [HPRD, KEA, PhosphoSite; PMID 11181841, 12387894, 19413330, 19415658, 19651622, 7566346, 9565682, 9771888, 9832145]; Ser409 [PhosphoSite]; Ser413 [KEA; PMID 12387894, 9565682]; Ser422 [PhosphoSite]; Thr470 [HPRD, PhosphoSite]; Thr492 [HPRD, PhosphoSite]; Thr498 [HPRD, KEA, PhosphoNetworks, REACH, SIGNOR, Sparser; PMID 11181841, 18510355, 7566346, 9199504, 9771888, 9832145, 12387894, 21671254, 33967735]; Ser501 [HPRD, KEA; PMID 12387894, 9771888]; Ser512 [HPRD, KEA, SIGNOR; PMID 11181841, 12387894, 17570479, 9771888]; Ser515 [HPRD, KEA, PhosphoNetworks, SIGNOR; PMID 12387894, 7566346, 9771888, 9832145]; Ser516 [HPRD, KEA, REACH, RLIMS-P, SIGNOR, Sparser; PMID 12387894, 19413330, 7566346, 9565682, 9771888, 10737616, 17078951, 19616957, 20308788, 21865886, 22690349, 23333093, 24268883, 25219467, 25641096, 27078700, 28734998, 29725295, 30890929]; Ser519 [HPRD, KEA, REACH, SIGNOR, Sparser; PMID 12226093, 12387894, 1330687, 19413330, 19415658, 7566346, 9199504, 9565682, 9771888, 9832145, 15302935, 17078951, 21865886, 23036273, 24268883, 28379300, 30890929]; Thr522 [HPRD, KEA, REACH, SIGNOR, Sparser; PMID 11181841, 12226093, 19413330, 19562805, 9199504, 9565682, 9771888, 12387894, 12435421, 17570479, 9546672, 9832145, 17078951, 20308788, 25219467, 30890929]; Ser525 [BEL-Large-Corpus, HPRD, KEA, REACH; PMID 11311121, 19562805, 28386764]; Thr529 [HPRD, KEA, SIGNOR, Sparser; PMID 11181841, 11311121, 12387894, 2387894, 9353289, 9546672, 9832145, 30890929, 9716264]; Ser530 [HPRD, PhosphoSite]; Ser531 [SIGNOR; PMID 12387894]; Ser533 [HPRD, PhosphoSite]; Thr534 [HPRD, KEA, SIGNOR, Sparser; PMID 11181841, 12387894, 2387894, 7566346, 9832145, 17078951, 30890929, 9199504, 9771888]; Ser534 [HPRD, PhosphoSite]; Ser537 [HPRD, PhosphoSite, phosphoELM]; Thr540 [HPRD, PhosphoSite, phosphoELM]; Ser543 [HPRD, PhosphoSite]; Ser545 [HPRD, PhosphoSite]; Thr547 [HPRD, KEA, PhosphoSite, phosphoELM; PMID 17570479]; Thr548 [HPRD, KEA, PhosphoNetworks, REACH, SIGNOR, Sparser, phosphoELM; PMID 12387894, 17287340, 19651622, 20068231, 7566346, 9199504, 9353289, 9565682, 9735171, 9771888, 9832145, 14690523, 17047304, 17078951, 18627032, 21215781, 22278060, 22690349, 28386764, 28734998, 29191219, 29298849, 29381861, 29725295, 32019113]; Ser549 [HPRD, PhosphoSite, phosphoELM]; Ser552 [HPRD, phosphoELM; PMID 12387894, 19413330, 7566346, 9565682, 9771888, 9832145]; Thr552 [HPRD, PhosphoSite, phosphoELM]; Thr566 [HPRD, PhosphoSite, phosphoELM]; Ser570 [HPRD, PhosphoSite, phosphoELM]; Ser575 [KEA, phosphoELM; PMID 11104762, 12714590]; Ser579 [HPRD, KEA, REACH, SIGNOR, Sparser, phosphoELM; PMID 10090741, 12387894, 12714590, 7706316, 8999860, 9735171, 9771888, 9832145, 17045592, 21215781, 24704314, 25352339, 29570615]; Ser593 [HPRD, PhosphoSite, phosphoELM]; Ser597 [HPRD, PhosphoSite, phosphoELM]; Ser641 [HPRD; PMID 12387894, 9565682]; Ser713 [HPRD, KEA, PhosphoNetworks, SIGNOR, phosphoELM; PMID 11181841, 1181841, 12387894, 7566346, 9565682, 9832145]; Ser717 [HPRD, KEA, PhosphoNetworks, SIGNOR; PMID 12387894, 19413330, 7566346, 9832145]; Ser721 [HPRD, KEA, NCI-PID, REACH, SIGNOR, Sparser, phosphoELM; PMID 11181841, 12387894, 19413330, 19415658, 19651622, 7566346, 9565682, 9771888, 9832145, 10601262, 16420965, 16452634, 20679343, 22690349, 27857758, 29704550, 30890929]; Ser730 [HPRD, KEA, REACH, Sparser; PMID 12387894, 9565682, 22690349, 25815351]; Ser731 [HPRD, PhosphoSite, phosphoELM]; Ser735 [HPRD, PhosphoSite]; Ser739 [HPRD, PhosphoSite, REACH, Sparser, phosphoELM; PMID 20049527, 27078700, 32046944]; Ser744 [HPRD, PhosphoSite]; Ser748 [HPRD, PhosphoSite]; Ser757 [HPRD, PhosphoSite]